Organism: Homo sapiens

Subunits
Endoplasmic reticulum aminopeptidase 1 (ERAP1, UniProt Q9NZ08), EC 3.4.11.-. Aminopeptidase that plays a central role in peptide trimming, a step required for the generation of most HLA class I- binding peptides. Peptide trimming is essential to customize longer precursor peptides to fit them to the correct length required for presentation on MHC class I molecules. Strongly prefers substrates 9-16 residues long. Rapidly degrades 13-mer to a 9-mer and then stops. Preferentially hydrolyzes the residue Leu and peptides with a hydrophobic C-terminus, while it has weak activity toward peptides with charged C-terminus. May play a role in the inactivation of peptide hormones. May be involved in the regulation of blood pressure through the inactivation of angiotensin II and/or the generation of bradykinin in the kidney
Endoplasmic reticulum aminopeptidase 2 (ERAP2, UniProt Q6P179), EC 3.4.11.-. Aminopeptidase that plays a central role in peptide trimming, a step required for the generation of most HLA class I-binding peptides. Peptide trimming is essential to customize longer precursor peptides to fit them to the correct length required for presentation on MHC class I molecules. Preferentially hydrolyzes the basic residues Arg and Lys.

Enzyme or complex: ERAP1-ERAP2 complex